Relations of Homo sapiens CGREF1 in Comparative Toxicogenomics Database, through Pathway Commons

CGREF1 is affected by 2-palmitoylglycerol [PMID 37199045]; Nicotine [PMID 23825647]; acrylamide [PMID 32763439]; aflatoxin B1 [PMID 30157460]; all-trans-retinoic acid [PMID 15894607, 23724009]; aristolochic acid A [PMID 33212167]; benzo[a]pyrene [PMID 20064835, 27901495]; benzo[e]pyrene [PMID 30157460]; bortezomib [PMID 17895889]; cisplatin [PMID 27392435]; copper(II) sulfate [PMID 19549813]; cyclosporin A [PMID 25562108]; deoxynivalenol [PMID 31863870]; dimethyl sulfoxide [PMID 24834073]; entinostat [PMID 27188386]; hydrogen peroxide [PMID 20044591]; lead(0) [PMID 28903495]; methapyrilene [PMID 30157460]; paracetamol [PMID 22230336, 29067470]; propiconazole [PMID 30293151]; silicon dioxide [PMID 23806026]; sunitinib [PMID 31533062]; tebuconazole [PMID 30458266]; urethane [PMID 28818685]; valproic acid [PMID 25979313, 28001369, 29154799].
CGREF1 is affected by vorinostat [PMID 27188386].